Atm: innate immunity interactions
Curated in InnateDB. Organism: Mus musculus.

Telo2 interacts with Atm (physical association). anti tag coimmunoprecipitation, embryonic fibroblast cell line, PMID 18160036; affinity chromatography technology, PMID 18160036